[sulfur-carrier protein]-C-terminal-Gly-aminoethanethioate + O-phospho-L-homoserine + H2O = [sulfur-carrier protein]-C-terminal Gly-Gly + L-homocysteine + phosphate
Rhea reaction RHEA:82543

Participants:
- [sulfur-carrier protein]-C-terminal-Gly-aminoethanethioate: GENERIC:19906; reactive part C-terminal N-glycylaminoethanethioate residue (CHEBI:232372)
- O-phospho-L-homoserine [O-phosphonato-L-homoserine(2−)]: CHEBI:57590; formula C4H8NO6P, charge -2; SMILES [NH3+][C@@H](CCOP(=O)([O-])[O-])C(=O)[O-]
- H2O [water]: CHEBI:15377; formula H2O, charge 0; SMILES O
- [sulfur-carrier protein]-C-terminal Gly-Gly: GENERIC:19904; reactive part C-terminal Gly-Gly residue (CHEBI:90778)
- L-homocysteine [L-homocysteine zwitterion]: CHEBI:58199; formula C4H9NO2S, charge 0; SMILES [NH3+][C@@H](CCS)C(=O)[O-]
- phosphate [hydrogenphosphate]: CHEBI:43474; formula HO4P, charge -2; SMILES O=P([O-])([O-])O
Reaction SMILES (left to right): *NCC(=O)NCC(=O)[S-].[NH3+][C@@H](CCOP(=O)([O-])[O-])C(=O)[O-].[H]O[H]>>*NCC(=O)NCC(=O)[O-].[NH3+][C@@H](CCS)C(=O)[O-].O=P([O-])([O-])O
Status: approved, chemically balanced.

Literature: PMID:39311576
